Organism: Staphylococcus haemolyticus JCSC1435
Source: RegPrecise 3
Regulator type: Transcription factor
Regulation mode: repressor
Size: 7 genes in 1 operons
Method: comparative genomics reconstruction; positions are relative to the first gene's start codon

Regulated operons:
Operon lacA-lacB-lacC-lacD-lacF-lacE-lacG
  Site: TGTTTGTTTATGTTT at -93 (score 3.7)
  lacA (SH0842): galactose-6-phosphate isomerase LacA subunit
  lacB (SH0843): galactose-6-phosphate isomerase LacB subunit
  lacC (SH0844): tagatose-6-phosphate kinase
  lacD (SH0845): tagatose 1,6-diphosphate aldolase
  lacF (SH0846): PTS system, lactose-specific IIA component
  lacE (SH0847): PTS system, lactose-specific IIBC component
  lacG (SH0848): 6-phospho-beta-galactosidase

Regulon: LacR regulon
Biological process: Lactose utilization
Effector: Galactose-6-phosphate
Regulator family: DeoR
Regulator locus tag: SH0839
Regulog: LacR - Staphylococcaceae
